Olfr536 (MGI:MGI:3030370)
GO-CAM causal activity model. Organism: Mus musculus.

Annotated activities:
- Or12j5 acts causally upstream of or within G protein-coupled receptor signaling pathway [sequence alignment: PMID 14611657]
- Or12j5 acts causally upstream of or within sensory perception of smell [sequence alignment: PMID 14611657]
- Or12j5 has olfactory receptor activity [sequence alignment: PMID 14611657]
Other statements:
- Or12j5 (located in membrane) [sequence alignment: PMID 14611657]